Caption: (A) Metabolic pathway analysis of IRFV-treated mice from MetaboAnalyst 3.0. The impact is the pathway impact value calculated from pathway topology analysis. Phenylalanine, tyrosine, and tryptophan biosynthesis (a); d-glutamine and d-glutamate metabolism (b); alanine, aspartate, and glutamate metabolism (c); arginine and proline metabolism (d); glycine, serine, and threonine metabolism (e); taurine and hypotaurine metabolism (f); phenylalanine metabolism (g); and valine, leucine, and isoleucine biosynthesis (h). The details of the pathways are shown in panel B.
Paper: Serum Metabolic Profiling Reveals the Antidepressive Effects of the Total Iridoids of Valeriana jatamansi Jones on Chronic Unpredictable Mild Stress Mice. Yongbiao Li, et al. Front Pharmacol. 2020;11:338. PMC7099651, F8
Pathway figure: Metabolic pathway analysis of IRFV-treated mice from MetaboAnalyst 3.0
